Organism: Mus musculus
Source: miRTarBase
Content: experimentally tested microRNA to target interactions; genes are those of the organism named

Weak evidence from HITS-CLIP聽, PMID 24038734 (1):
Mill2

microRNA: hsa-miR-6131
